# Mknk2 (MAP kinase-interacting serine/threonine kinase 2)

Organism: Mus musculus
Source: PhosphoSitePlus regulatory sites

Modified sites with a known effect (4):
- T244 phosphorylation: GDCSPIStPELLTPC | domain Pkinase | function: enzymatic activity, induced | PMID 11154262
- T249 phosphorylation: ISTPELLtPCGSAEY | domain Pkinase | function: enzymatic activity, induced | PMID 11154262
- T379 phosphorylation: APENTLPtPLVLQRN | function: enzymatic activity, induced | PMID 11154262
- S434 phosphorylation: CLQLSPPsQSKLAQR | function: molecular association, regulation | protein binding: ERK1 (induced) | PMID 16162500

Protein type: EC 2.7.11.1; KINASE; Kinase, protein; Protein kinase, CAMK; Protein kinase, Ser/Thr (non-receptor); Translation
UniProt: Q8CDB0
